Kinetic measurements of one enzymatic reaction
Gallus gallus: unspecific monooxygenase (EC 1.14.14.1), cyp3A37 (Q9PU44). Source: T-2 toxin is hydroxylated by chicken CYP3A37 (PMID 24090734).
  forward direction; tissue liver; rate law Michaelis-Menten; recombinant; pH 7.4, 37 °C; Vmax 0.02617 ± 0.001667 mol s^-1 mol^-1, concentration(Erythromycin) 0 to 0.0008 M, concentration(unknown compound) 1.2e-06 M, Km(Erythromycin) 0.000117 ± 2.23e-05 M

Reaction: O2 + Erythromycin <-> H2O + Formaldehyde + N-Demethyl erythromycin (SABIO-RK)